Kinetic measurements of one enzymatic reaction
Clostridium glycolicum: propanediol dehydratase (EC 4.2.1.28).
  - forward direction; pH 8, 30 °C; Km(Glycol) 0.003 M, concentration(Glycol) 0.02 M
Also curated for: Clostridium glycolicum EC 4.2.1.28 propanediol dehydratase (PMID 2936306).

Reaction: Glycol <-> H2O + Acetaldehyde (SABIO-RK)